MNXR168540: reaction in the MetaNetX namespace

Reaction: hexadecanoate + H(+) + sn-glycero-3-phospho-L-serine = 1-hexadecanoyl-sn-glycero-3-phospho-L-serine + H2O
Mass and charge balanced.
Compounds:
- hexadecanoate (MNXM108; chebi:7896), C16H31O2, charge -1, SMILES CCCCCCCCCCCCCCCC(=O)[O-]
- H(+) (MNXM1; mnx:PROTON), H, charge 1, SMILES [H+]
- sn-glycero-3-phospho-L-serine (MNXM741695; chebi:64765), C6H13NO8P, charge -1, SMILES [NH3+][C@@H](COP(=O)([O-])OC[C@H](O)CO)C(=O)[O-]
- 1-hexadecanoyl-sn-glycero-3-phospho-L-serine (MNXM78597; chebi:75020), C22H43NO9P, charge -1, SMILES CCCCCCCCCCCCCCCC(=O)OC[C@@H](O)COP(=O)([O-])OC[C@H]([NH3+])C(=O)[O-]
- H2O (WATER; mnx:WATER), H2O, charge 0, SMILES [H]O[H]

The same reaction in each source database:
- Rhea 44552: 1-hexadecanoyl-sn-glycero-3-phospho-L-serine + H2O = sn-glycero-3-phospho-L-serine + hexadecanoate + H(+)
